Fur regulon
Thermosynechococcus elongatus BP-1, RegPrecise 3

Biological process: Iron homeostasis
Effector: Iron ion, (Fe2+)
Regulator family: FUR
Regulator locus tag: tll0048
Regulog: Fur - Cyanobacteria
Regulator type: Transcription factor
Regulation mode: repressor
Size: 8 genes in 6 operons
Method: comparative genomics reconstruction; positions are relative to the first gene's start codon

Regulated operons:
- chlL-cce_4533-chlN. Site: TTTTGTATTTTTGTTTAAT at -211 (score 2.8). Genes: chlL: Light-independent protochlorophyllide reductase, iron-sulfur ATP-binding protein; cce_4533: Conserved hypothetical protein; chlN: Light-independent protochlorophyllide reductase, subunit N.
- fur. Site: CATTGTAATTATTCTCAAT at -59 (score 4.4). Genes: fur: Ferric uptake regulator, Fur family.
- apcF. Site: AATTATGAACTTTTGTAAT at -157 (score 3.1). Genes: apcF: Allophycocyanin, beta subunit.
- cce_4396. Site: AATTAAAATTATATTCATC at -45 (score 4). Genes: cce_4396: Predicted transcription regualator, ArsR family.
- psbA. Site: ATTTAGTTTTACTAACAAT at -135 (score 3.8). Genes: psbA: photosystem II, reaction center protein.
- isiA. Site: AATGCTATTAATTCTCAAT at -121 (score 5.5). Genes: isiA: Photosystem II chlorophyll-binding protein.
